MNXR134177: L-amino-acid oxidase

Reaction: 2-Oxo-2-amino-beta-dithiolactic acid + NH4(+) + H2O2 = O2 + L-cystine + H2O
Not balanced or not checked.
EC numbers: 1.4.3.2 (L-amino-acid oxidase)

The same reaction in each source database:
- SABIO-RK 9992: H2O + O2 + L-Cystine = NH3 + H2O2 + 2-Oxo-2-amino-beta-dithiolactic acid
